Automatic matches of the figure's words to Homo sapiens gene names (unchecked): COPD, TSLP, IL33, FAS

Caption: Metabolic changes associated with innate immune responses in lung disease. An overview of the metabolic changes associated with innate immune cell regulation in asthma (a) and COPD (b). a Studies in animal models show that chronic exposure to inhaled allergen leads to mitochondrial dysfunction in the airway epithelium that is accompanied by a reduction in OXPHOS and activation of glycolysis, which supports the production of cytokines and inflammatory cell recruitment. Bronchial epithelial cells from patients with asthma also show increased glycolysis, but at the same time exhibit up-regulation of ARG 2, which acts as a protective mechanism by restoring OXPHOS, reducing glycolysis and inhibiting inflammatory mediator production. Epithelial-derived IL-33 and TSLP induce the maturation and activation of dendritic and ILC2 that orchestrate adaptive immune responses. Upon activation, DCs show a reduction in FAO and OXPHOS and an up-regulation of glycolysis, PPP and FAS to meet the biosynthetic demands of inflammatory mediator production. IL-33-induced ILC2 maturation, on the other hand, is inhibited by PKM2 through a reduction in the expression of the IL-33 receptor, IL1RL1. Moreover, up-regulation of ARG 1 supports allergen-dependent proliferation of ILC2 cells. IgE produced by B cells activates mast cells to release histamine and lipid mediators driving airway inflammation and hyper-responsiveness. Binding of IgE to its receptor triggers inactivation of PKM2, truncating glycolysis and leading to accumulation of upstream intermediates that are channelled to the biosynthesis of lipid mediators released during degranulation. Studies in animal models report a role of FAO in M2 differentiation of macrophages and the development of allergic inflammation; however, other studies show conflicting findings. b Cigarette smoke and other inhaled pollutants are thought to induce ROS-mediated mitochondrial dysfunction and attenuated energy production, due to impaired FAO and TCA, in the epithelium of patients with COPD. These defects may be accompanied by increased glycolysis and ROS production that drive epithelial-mediated inflammatory cell recruitment and lung pathology. Mitochondrial dysfunction in peripheral and alveolar macrophages from patients with COPD has also been associated with mitochondrial ROS production and increased glycolysis, which possibly lead to increased inflammatory mediator production and defective phagocytosis and bactericidal activity. TSLP, thymic stromal lymphopoietin; OXPHOS, oxidative phosphorylation; ARG 1, arginase 1; ARG 2, arginase 2; ILC2, type 2 innate lymphoid cells; DC, dendritic cells; FAO, fatty acid oxidation; PPP, pentose phosphate pathway; FAS, fatty acid synthesis; PKM2, pyruvate kinase isoform M2; ROS, reactive oxygen species; TCA, tricarboxylic acid; COPD, chronic obstructive pulmonary disease.
Paper: Role of Metabolic Reprogramming in Pulmonary Innate Immunity and Its Impact on Lung Diseases. Charalambos Michaeloudes, et al. J Innate Immun. 2020 Jan;12(1):31-46. PMC6959099, F2
Pathway figure: Metabolic changes associated with innate immune responses in lung disease
